Schitoviridae HNH endonuclease
KEGG ortholog K27572
